Organism: Homo sapiens
Source: OmniPath curated transcription factor targets

Targets, with the resources that list them (1):
- TP53 (tumor protein p53): SIGNOR; PMID 15371445

Transcription factor: EIF5A (eukaryotic translation initiation factor 5A)
